Basic neural circuitry between the cerebral cortex and basal ganglia
Hemichorea as the sole clinical manifestation of spinocerebellar ataxia type 8: a case report. Makoto Kobayashi, et al. BMC Neurol. 2025;25(NA). PMC12403888, F2

Basic neural circuitry between the cerebral cortex and basal ganglia. The normal and hemichoreic conditions are presented in the panels a and b, respectively. To make a voluntary movement, neural inputs arising from the cerebral cortex initially suppress the thalamus extensively via the hyperdirect pathway (constituents, cortex–STN–GPi/SNr; a). Subsequently, using the direct pathway (cortex–striatum–GPi/SNr), the inputs focally disinhibit the thalamus, which is otherwise strongly restrained by GABAergic projections from the GPi/SNr. Finally, the inputs from the cortex suppress the thalamus extensively again through the indirect pathway (cortex–striatum–GPe–STN–GPi/SNr). Given that glutamatergic neurons in the thalamus project excitatory fibers to the cortex, the focal disinhibition of the thalamus evokes excitatory effects on the cortex and is associated with the voluntary movement; meanwhile, the extensive suppression of the thalamus serves to restrain unnecessary movements. Therefore, disruption of the hyperdirect and/or indirect pathways may lead to unnecessary movements (i.e., hemichorea; panel b indicates the hemichoreic condition due to STN damage, which is one of the most probable conditions in the presented case). The lesion is expressed with an X mark. The bold and broken lines indicate increased and decreased neural activity, respectively. Closed circles: gamma-aminobutyric acidergic inhibitory neurons; GABA: gamma-aminobutyric acid; glu: glutamic acid; GPe: globus pallidus externa; GPi: globus pallidus interna; Open circles: glutamatergic excitatory neurons; SNr: substantia nigra pars reticulata; STN: subthalamic nucleus
